Organism: Homo sapiens
Source: miRTarBase
Content: experimentally tested microRNA to target interactions; genes are those of the organism named

Repressed targets with strong evidence (2):
- ALCAM (activated leukocyte cell adhesion molecule): Luciferase reporter assay, qRT-PCR; PMID 24562769
- SETD5 (SET domain containing 5): Luciferase reporter assay, qRT-PCR; PMID 24562769

microRNA: mmu-miR-126a-5p
